IRAK2 (interleukin-1 receptor-associated kinase 2)
Signalling relations curated in SPIKE. Organism: Homo sapiens.

- Member of: IRAKs (family)
- Upstream: IRAK1 activates (+) IRAK2 by phosphorylation [Wesche 1999, PMID 10383454]
- Interacts with: IL1R1 [PMID 10854325]; TIRAP (Y2H) [PMID 17145710]; TRAF6 (Y2H) [PMID 9374458, 10383454, 17145710]; IRAK3 (Y2H) [PMID 10383454, 17145710]; IRAK1 (Y2H) [PMID 10383454, 17145710]; MYD88 (Y2H) [PMID 9374458, 10383454, 17145710]